Pathway figure: PFKL, a novel regulatory node for NOX2-dependent oxidative burst and NETosis
Paper: PFKL, a novel regulatory node for NOX2-dependent oxidative burst and NETosis. Zhaohui CAO, et al. J Zhejiang Univ Sci B. 2022 Jul;23(7):607-612. PMC9264108, F1

Caption: NA-11 activates PFKL to suppress NETosis. In neutrophil cells, NA-11 selectively activates the glycolytic key enzyme PFKL to inhibit flux through the pentose phosphate pathway, thus limiting NADPH production. NA-11 suppresses NOX2-dependent ROS production and NETosis with the decrease of NADPH generation (). G6P: glucose-6-phosphate; NADP+/NADPH: nicotinamide adenine dinucleotide phosphate; NOX2: NADPH oxidases 2; PFKL: phosphofructokinase-1 liver type; R5P: ribose-5-phosphate; ROS: reactive oxygen species.
